MIBiG BGC0000528: michiganin A

Organism: Clavibacter michiganensis subsp. michiganensis NCPPB 382 (NCBI taxon 443906)
Biosynthetic class: ribosomal, RiPP (RiPP type Lanthipeptide)
Locus: AM711867.1, positions 2216380-2224562
Annotation: completeness unknown, quality questionable.

Compounds
michiganin A: C92H145N25O26S4, 2143.9675 Da; SMILES CC[C@H](C)[C@@H]1NC(=O)[C@H](CCSC[C@@H]2NC(=O)[C@@H](NC(=O)[C@@H](NC(=O)[C@H](CCSC[C@H](NC(=O)[C@H](C)NC2=O)C(=O)N[C@@H](CCCNC(N)=N)C(O)=O)NC(=O)CNC(=O)[C@H](CS)NC(=O)[C@H](CCC(O)=O)NC1=O)[C@@H](C)CC)[C@@H](C)CC)NC(=O)[C@H](CC(C)C)NC(=O)C(\NC(=O)[C@@H]1CSC[C@H](NC(=O)[C@@H](N)CO)C(=O)N[C@@H](CO)C(=O)NCC(=O)N[C@@H](CC2=CNC3=C2C=CC=C3)C(=O)N[C@@H](CC(C)C)C(=O)N1)=C\C; bioactivity: antibacterial; database ids npatlas:NPA03313

Genes, in cluster order
clvE (CMM_1962, CAN02018.1; 248 aa, - strand): conserved membrane protein
clvG (CMM_1963, CAN02019.1; 250 aa, - strand): conserved membrane protein
clvF (CMM_1964, CAN02020.1; 299 aa, - strand): putative ABC transporter, ATP-binding protein. predicted role: transport
clvR (CMM_1965, CAN02021.1; 224 aa, - strand): putative two-component system, response regulator. predicted role: regulatory
clvK (CMM_1966, CAN02022.1; 378 aa, - strand): putative two-component system, sensor kinase. predicted role: regulatory
clvA (CMM_1967, CAN02023.1; 68 aa, + strand): putative lantibiotic precursor
clvM (CMM_1968, CAN02024.1; 1053 aa, + strand): putative lantibiotic modifying enzyme. predicted role: biosynthetic; domains DUF4135, LANC_like

References: PMID 16957199